# C1b-C4a:*-*:C6a+O1a-C6a+O4a
KEGG reaction class RC00042 (atom-type changes at the reaction centre, the different atoms and the matched atoms)

## Substrate-product pairs
Glyoxylate / Glycolate

## Reactions
Glycolate + NADP+ <=> Glyoxylate + NADPH + H+ (R00465)
Glycolate + Oxygen <=> Glyoxylate + Hydrogen peroxide (R00475)
Glycolate + Acceptor <=> Glyoxylate + Reduced acceptor (R00476)
Glycolate + NAD+ <=> Glyoxylate + NADH + H+ (R00717)

## Pathways
Glyoxylate and dicarboxylate metabolism (rn00630)
Metabolic pathways (rn01100)
Biosynthesis of secondary metabolites (rn01110)
Microbial metabolism in diverse environments (rn01120)

## Orthologs
glyoxylate reductase [EC:1.1.1.26] (K00015)
glycerate dehydrogenase [EC:1.1.1.29] (K00018)
glyoxylate/hydroxypyruvate reductase [EC:1.1.1.79 1.1.1.81] (K00049)
glyoxylate/hydroxypyruvate/2-ketogluconate reductase [EC:1.1.1.79 1.1.1.81 1.1.1.215] (K00090)
glycolate dehydrogenase FAD-linked subunit [EC:1.1.99.14] (K00104)
glycolate dehydrogenase FAD-binding subunit [EC:1.1.99.14] (K11472)
glycolate dehydrogenase iron-sulfur subunit [EC:1.1.99.14] (K11473)
(S)-2-hydroxy-acid oxidase [EC:1.1.3.15] (K11517)
glyoxylate/hydroxypyruvate reductase [EC:1.1.1.79 1.1.1.81] (K12972)
glycerate dehydrogenase [EC:1.1.1.29] (K15893)
glyoxylate/hydroxypyruvate reductase [EC:1.1.1.79 1.1.1.81] (K15919)
glyoxylate/succinic semialdehyde reductase [EC:1.1.1.79 1.1.1.-] (K18121)
